Pathway figure: Routes of AMPAR trafficking
Paper: Regulation of AMPA Receptor Trafficking and Synaptic Plasticity. Victor Anggono, et al. Curr Opin Neurobiol. ;22(3):461-469. PMC3392447, F2
Possible Homo sapiens genes, matched automatically to the figure's text: NSF, GRIP1, PICK1, KIF1A
Possible Mus musculus genes, matched automatically to the figure's text: Nsf, Grip1, Pick1, Kif1a

Caption: Routes of AMPAR trafficking. AMPARs are assembled in the endoplasmic reticulum and Golgi apparatus in the soma and are delivered into the dendrite via kinesin-dependent vesicular trafficking on microtubule networks prior to their insertion to the plasma membrane. Via lateral diffusion, surface AMPARs are incorporated into synapse and stabilized by postsynaptic density scaffolding proteins. Mature AMPARs undergo constitutive recycling through endosomal trafficking pathway. AMPARs are internalized from the plasma membrane by clathrin-mediated endocytosis and traffic to the early endosome. From early endosome, AMPARs can be delivered back to the plasma membrane either directly (fast recycling) or through recycling endosome, or entering the degradation pathway through late endosome. During LTD, the rate of AMPAR internalization outweighs the rate of AMPAR exocytosis, resulting in reduced number of synaptic AMPARs. Depending on the LTD stimulus, internalized AMPARs can either be retained in intracellular compartment or be degraded in lysosome. Conversely, during LTP, AMPARs are constantly delivered to the plasma membrane to induce early burst and long-term maintenance of synaptic potentiation. Under certain LTP stimuli, recycling endosomes containing AMPARs are directly inserted into dendritic spine exocytic domain, marked by the presence of t-SNARE syntaxin-4. The dendritic spine microdomain also includes a specialized endocytic zone, where AMPARs are rapidly internalized and recycled to provide a large pool of AMPARs during LTP. These highly complex pathways of AMPAR trafficking are tightly regulated by a series of orchestrated interactions with key intracellular regulatory molecules. Disruption of AMPAR binding to its interacting proteins shown in this diagram often leads to aberrant AMPAR trafficking, impaired synaptic plasticity and deficits in learning and memory.
